im:7150988 (ZFIN:ZDB-GENE-050309-169)
Organism: Danio rerio
Type: Gene Ontology causal activity model

Annotated activities:
- im:7150988 has no recorded molecular function [no data found: GO_REF:0000015]
- im:7150988 acts causally upstream of or within cellular response to xenobiotic stimulus [direct assay: PMID 18618001]